# Huzhongoside B
KEGG compound C17807

[Properties]
- Formula: C64H104O29
- Exact mass: 1336.6663
- Mol weight: 1337.49

[Cross-references]
- PubChem: 163311829
